# Ifnl2
Organism: Mus musculus
Protein name: Interferon lambda-2

Receptors in cell-cell communication lists:
1. Ifnlr1 (Interferon lambda receptor 1): listed by Baccin 2020, Cain 2020, NicheNet v1, OmniPath ligrecextra, Yuzwa 2016; stimulation; Cytokine; secreted ligand; curators' verdict: not expressed; PMID 12469119, 28329704, 23331499, 17208301, 12974481, 20934432
2. Il10rb (Interleukin-10 receptor subunit beta): listed by Baccin 2020, Cain 2020, NicheNet v1, Yuzwa 2016; Cytokine; secreted ligand; curators' verdict: not expressed
3. Ifnlr1+Il10rb: listed by CellChatDB v2; IFN-lII signalling; secreted signaling; PMID 28293236
4. Q8VHM7: listed by OmniPath ligrecextra; stimulation; PMID 12469119, 28329704, 23331499, 17208301, 12974481